4-Hydroxyvalproic acid <=> 2-n-Propyl-4-oxopentanoic acid
KEGG reaction R08330

[Equation]
4-Hydroxyvalproic acid <=> 2-n-Propyl-4-oxopentanoic acid

[Compounds]
* 4-Hydroxyvalproic acid (C16649, C8H16O3)
* 2-n-Propyl-4-oxopentanoic acid (C16655, C8H14O3)

[Substrate-product pairs]
* 4-Hydroxyvalproic acid / 2-n-Propyl-4-oxopentanoic acid (RC00117)

[Pathways]
* Drug metabolism - cytochrome P450 (map00982)

[Comment]
* oxidation
* incomplete reaction
